MNXR159505: Transport of LystyrIle, Extracellular

Reaction: PMF (MNXM01) [side 1] + Lysyl-Tyrosyl-Isoleucine (MNXM744788) [side 1] = PMF (MNXM01) [side 2] + Lysyl-Tyrosyl-Isoleucine (MNXM744788) [side 2]
Mass and charge balanced. Transport between compartments.
Compounds:
- PMF (MNXM01; mnx:PMF), H, charge 1, SMILES [H+]
- Lysyl-Tyrosyl-Isoleucine (MNXM744788; biggM:lystyrile), C21H35N4O5, charge 1, SMILES CCC(C)[C@@H](NC(=O)[C@H](CC1=CC=C(O)C=C1)NC(=O)[C@H](N)CCCC[NH3+])C(=O)O

The same reaction in each source database:
- BiGG LYSTYRILEt (Transport of LystyrIle, Extracellular): H+ [cytosol] + Lysyl-Tyrosyl-Isoleucine [cytosol] = H+ [extracellular] + Lysyl-Tyrosyl-Isoleucine [extracellular]
